Relations of Homo sapiens MUS81 in Comparative Toxicogenomics Database, through Pathway Commons
This database curates links between chemicals and genes. Its gene-to-gene pairs are inferred by rule, often only because both genes are linked to the same chemical, so the cited papers may not show a direct effect.

MUS81 controls expression of ATM [PMID 28318385]; H2AX [PMID 28318385].
MUS81 is affected by Arsenic Trioxide [PMID 28318385]; CGP 52608 [PMID 28238834]; FR900359 [PMID 37730182]; N(alpha)-methyl-L-tryptophan [PMID 31054353]; acrolein [PMID 32699268]; acrylamide [PMID 32763439]; alpha-pinene [PMID 32699268]; aristolochic acid A [PMID 33212167]; bisphenol A [PMID 31601247]; caffeine [PMID 35688186]; cisplatin [PMID 30871063]; cobalt dichloride [PMID 19320972]; coumarin [PMID 35688186]; cyclosporin A [PMID 25562108, 27989131]; diazinon [PMID 22964155]; methylarsonous acid [PMID 24625837]; ozone [PMID 32699268]; rotenone [PMID 18191903]; silicon dioxide [PMID 25351596]; sunitinib [PMID 31533062]; temozolomide [PMID 31758290]; valproic acid [PMID 25979313, 29154799]; volatile organic compound [PMID 32699268].
MUS81 is in a complex with RORA.